Ligand: Flrt3
Organism: Rattus norvegicus
Protein name: Leucine-rich repeat transmembrane protein FLRT3

Receptors in cell-cell communication lists:
Adgrl1 (Adhesion G protein-coupled receptor L1): listed by ConnectomeDB2025; PMID 22405201, 24273166, 30477585
Adgrl3 (Adhesion G protein-coupled receptor L3): listed by ConnectomeDB2025; inferred from the human pair; PMID 22405201, 30477585, 36746957
Flrt3 (Leucine-rich repeat transmembrane protein FLRT3): listed by ConnectomeDB2025; inferred from the human pair; PMID 16440004, 25374360
Unc5b (Netrin receptor UNC5B): listed by ConnectomeDB2025; inferred from the human pair; PMID 21673655, 26633812
Unc5c (Netrin receptor UNC5C): listed by ConnectomeDB2025; inferred from the human pair; PMID 26633812
Unc5d (Netrin receptor UNC5D): listed by ConnectomeDB2025; inferred from the human pair; PMID 21673655, 26633812